# FMN regulon

Organism: Bifidobacterium animalis subsp. lactis AD011
Source: RegPrecise 3
Regulator type: RNA regulatory element
Size: 2 genes in 1 operons
Method: comparative genomics reconstruction; positions are relative to the first gene's start codon

Regulated operons:
Operon ribU-ecfAAT
  Element: AGTGCAATTTCAGGG... at -148 (score 75)
  ribU (BLA_1217): Substrate-specific component RibU of riboflavin ECF transporter
  ecfAAT (BLA_1216): Duplicated ATPase component of energizing module of riboflavin ECF transporter / Transmembrane component of energizing module of riboflavin ECF transporter / Transmembrane component of energizing module of riboflavin ECF transporter

Biological process: Riboflavin biosynthesis
Effector: Flavin mononucleotide
Regulator family: RF00050
Regulog: FMN - Bifidobacteriaceae
